MNXR130899: xanthine oxidase

Reaction: 8-hydroxy-2'-deoxyguanosine + H2O2 = 2'-deoxyguanosine + O2 + H2O
Mass and charge balanced.
EC numbers: 1.17.3.2 (xanthine oxidase)

The same reaction in each source database:
- SABIO-RK 11902: H2O + O2 + Deoxyguanosine = H2O2 + 2'-Deoxy-8-hydroxyguanosine
